MNXR148712: alcohol O-cinnamoyltransferase

Reaction: D-glucose + Alkyl cinnamate = 1-O-(trans-cinnamoyl)-beta-D-glucose + an alcohol
Not balanced or not checked.
Compounds:
- D-glucose (MNXM1364061; chebi:4167), C6H12O6, charge 0, SMILES OC[C@H]1OC(O)[C@H](O)[C@@H](O)[C@@H]1O
- Alkyl cinnamate (MNXM735269; keggC:C06357), C9H7O2*, charge 0, SMILES [*]OC(=O)/C=C/C1=CC=CC=C1
- 1-O-(trans-cinnamoyl)-beta-D-glucose (MNXM1616; chebi:16279), C15H18O7, charge 0, SMILES O=C(/C=C/C1=CC=CC=C1)O[C@@H]1O[C@H](CO)[C@@H](O)[C@H](O)[C@H]1O
- an alcohol (MNXM730846; metacycM:Alcohols), H4O*, charge 0, SMILES [H]O[*]([H])([H])[H]
EC numbers: 2.3.1.152 (alcohol O-cinnamoyltransferase)

The same reaction in each source database:
- MetaCyc 2.3.1.152-RXN: cinnamoyl-beta-D-glucoside + an alcohol => alkyl cinnamate + D-glucopyranose
